A biochemical reaction

Equation
Lanosterol + 6 Reduced ferredoxin + 6 H+ + 3 Oxygen <=> 4,4-Dimethyl-5alpha-cholesta-8,14,24-trien-3beta-ol + Formate + 6 Oxidized ferredoxin + 4 H2O

Compounds
- H2O (C00001, H2O)
- Oxygen (C00007, O2)
- Formate (C00058, CH2O2)
- H+ (C00080, H)
- Reduced ferredoxin (C00138)
- Oxidized ferredoxin (C00139)
- Lanosterol (C01724, C30H50O)
- 4,4-Dimethyl-5alpha-cholesta-8,14,24-trien-3beta-ol (C11455, C29H46O)

Substrate-product pairs
- Lanosterol / 4,4-Dimethyl-5alpha-cholesta-8,14,24-trien-3beta-ol (RC01442)

Pathways
- Steroid biosynthesis (map00100)
- Metabolic pathways (map01100)
- Biosynthesis of secondary metabolites (map01110)

Name of this reaction: lanosterol,reduced ferredoxin:oxygen oxidoreductase (14-methyl cleaving)
KEGG reaction R12323

Enzymes
- sterol 14alpha-demethylase (ferredoxin) (EC 1.14.15.36)

Orthologs
- sterol 14alpha-demethylase (CYP51, K05917): human CYP51A1; budding yeast ERG11; Arabidopsis CYP51G1
